VGLL4 (Homo sapiens): relations recorded in PhosphoSitePlus

VGLL4 has its phosphorylation controlled by CDK1 [PMID 28739871].